Acot12, acyl-CoA thioesterase 12 (Rattus norvegicus)

Lipid-related gene in the LIPID MAPS Proteome Database (LMP012918). Gene ID 170570. UniProt Q99NB7.

Synonyms: Cach; rACH;
Map Location: 2q12
EC Number: 3.1.2.1
Summary: acetyl-CoA hydrolase found in cytoplasm [RGD, Feb 2006]
Catalytic Activity: Acetyl-CoA + H(2)O = CoA + acetate.
Enzyme Regulation: Allosterically regulated by ATP (activator) and ADP (inhibitor).
Function: Hydrolyzes acetyl-CoA to acetate and CoA.
Induction: By 2-(p-chlorophenoxy)isobutyric acid (CPIB).
Pathway: Carbohydrate metabolism; pyruvate metabolism.
Similarity: Contains 1 START domain. {ECO:0000255 PROSITE- ProRule:PRU00197}.
Similarity: Contains 2 acyl coenzyme A hydrolase domains
Subcellular Location: Cytoplasm.
Subunit: Active homodimer or homotetramer at room temperature and inactive monomer at low temperature.
KEGG pathways: Pyruvate metabolism
GO function: ATP binding (ISS); acetyl-CoA hydrolase activity (IDA); carboxylic ester hydrolase activity (IEA); lipid binding (IEA)
GO process: acyl-CoA metabolic process (IDA); fatty acid metabolic process (IEA); pyruvate metabolic process (IEA)
GO component: cytosol (IDA)
Domains: HotDog domain; START-like domain; START_lipid-bd_dom; Thioesterase superfamily